Pathway figure: Potential mechanisms by which dysfunction of ubiquitin-mediated endosome-to-lysosome trafficking in spongiform disorders results in abnormal intracellular signaling, attenuation of lysosomal protein degradation, and impairment of autophagy
Paper: The ubiquitin-proteasome system in spongiform degenerative disorders. Brandi R. Whatley, et al. Biochim Biophys Acta. ;1782(12):700-712. PMC2612938, F4

Caption: Potential mechanisms by which dysfunction of ubiquitin-mediated endosome-to-lysosome trafficking in spongiform disorders results in abnormal intracellular signaling, attenuation of lysosomal protein degradation, and impairment of autophagy. Exogenous PrPSc and ligand-bound receptors enter the cell via the endocytic pathway. Receptor signaling is modulated by lysosomal degradation, which is dependent upon correct ESCRT-mediated sorting of the receptors. PrPC trafficking is disrupted by PrPSc, which can mediate the conversion of endogenous PrPC into PrPSc in the MVB or other endocytic compartment and accumulates in the MVB/late endosome. Infection of a cell with retroviruses results in the production of viral gag proteins, which hijack the ESCRT sorting machinery to aid in viral budding at the MVB or at the plasma membrane (not shown). Viruses and PrP in the MVB can be released from the cell via the exosome pathway. Loss of Mgrn1-mediated ubiquitination and viral gag proteins disrupt normal ESCRT sorting of cell surface receptors, which interferes with receptor degradation by the lysosome, potentiating receptor intracellular signaling. Dysfunction of both the ESCRT sorting machinery and the lysosome impair degradation of cellular proteins by autophagy.
